Down Regulation, HMGCS2 leads to Decreased, Ketogenesis
Key event relationship 524, AOP-Wiki
Upstream event: Down Regulation, HMGCS2
Downstream event: Decreased, Ketogenesis

Part of:
- NR1I2 (Pregnane X Receptor, PXR)  activation leading to hepatic steatosis (AOP 60)